SynGO synapse annotation of Rnf216
Organism: Rattus norvegicus
Type: Gene Ontology causal activity model
Rationale: * Triad3A/RNF216 is an E3 ubiquitin ligase targeting Arc-an activity-regulated gene product that regulates AMPA receptor endocytosis and synaptic plasticity. *By limiting Arc protein levels induced by synaptic activity, Triad3A regulates Arc-dependent forms of synaptic plasticity. * Clathrin-Localized Triad3A Controls GluA1 AMPAR Endocytosis (Fig 6) * Triad3A Is Required for Activity- Induced Upscaling of Synaptic Strength (Fig 7). Experimental description: Supp info: Hippocampal neurons were isolated from E18 RAT embryos and cultured as previously described (Ehlers, 2000). Homeostatic scaling and baseline mEPSC recordings (Fig 7). Whole-cell voltage clamp recordings were performed on DIV 17-21 hippocampal neurons cultured at high density on poly-D-lysine coated glass coverslips. Species not stated but presumably rat (see above). DHPG-induced synaptic depression (Fig 8). Hippocampal neuronal cultures were prepared from postnatal day 0 pups from C57BL/6 wild type MICE as described previously (Canal et al., 2011)
Gene products: Rnf216

Annotated activities:
1. activity of Rnf216 [RNAi, cell-based assay, immunodetection assay, patch-clamp recording: PMID 24945773]
   part of: protein catabolic process, modulating synaptic transmission (occurs in glutamatergic synapse (part of hippocampal formation)) [PMID 24945773]